Ortholog: two-component system, OmpR family, clock-associated histidine kinase SasA
KEGG ortholog K08479
Symbol: sasA
EC: 2.7.13.3

[Pathways]
- Two-component system (map02020)

[Functional classification]
- KEGG Orthology (KO) > Brite Hierarchies > Protein families: metabolism > Protein kinases
- KEGG Orthology (KO) > Brite Hierarchies > Protein families: signaling and cellular processes > Two-component system
- Enzymes > 2. Transferases > 2.7  Transferring phosphorus-containing groups > 2.7.13  Protein-histidine kinases > 2.7.13.3  histidine kinase
- Protein kinases > Histidine kinases > OmpR family
- Two-component system > OmpR family > SasA-RpaAB (circadian timing mediating)

[Genes in model organisms]
- Synechocystis sp. PCC 6803: sarA

[Cross-references]
- COG: COG0642
- GO: 0000155

[References]
- Iwasaki H et al. A kaiC-interacting sensory histidine kinase, SasA, necessary to sustain robust circadian oscillation in cyanobacteria. Cell 101:223-33 (2000) doi:10.1016/S0092-8674(00)80832-6
- Takai N et al. A KaiC-associating SasA-RpaA two-component regulatory system as a major circadian timing mediator in cyanobacteria. Proc Natl Acad Sci U S A 103:12109-14 (2006) doi:10.1073/pnas.0602955103
